STMN3 (stathmin-like 3)
Signalling relations curated in SPIKE. Organism: Homo sapiens.

- Interacts with: SPCS2 (IP) [PMID 16169070]